anonaine
Homo sapiens, Comparative Toxicogenomics Database, MeSH C098138

Effects on cell and tissue processes:
- anonaine results in decreased cellular metabolic process, in Prostate, Cell Line, Tumor (PMID 25372397)
